IscR - Xanthomonadales
Xanthomonadales, RegPrecise 3

Biological process: Iron-sulfur cluster biogenesis
Effector: Iron-sulfur cluster redox state
Regulator family: Rrf2
Regulator type: Transcription factor
Regulation mode: activator (repressor)
Genomes: Xylella fastidiosa 9a5c (5 genes); Xanthomonas campestris pv. campestris str. ATCC 33913 (5 genes); Stenotrophomonas maltophilia K279a (6 genes); Xanthomonas axonopodis pv. citri str. 306 (5 genes)
Most common sites: AAAGAGTACAATTTCGGTCCGCTTT, AAAGCGTACAATTTCTGTCCGCTTT, AAAGCGTACAATTTCAGTCCGCTTT

Regulated gene orthologs, most conserved first:
- iscR (Iron-sulfur cluster regulator IscR): 4 of 4 genomes (XF1477, XCC2765, Smlt1158, XAC2934)
- sufB (Iron-sulfur cluster assembly protein SufB): 4 of 4 genomes (XF1476, XCC2766, Smlt1157, XAC2935)
- sufC (Iron-sulfur cluster assembly ATPase protein SufC): 4 of 4 genomes (XF1475, XCC2767, Smlt1155, XAC2936)
- sufD (Iron-sulfur cluster assembly protein SufD): 4 of 4 genomes (XF1474, XCC2768, Smlt1154, XAC2937)
- sufS (Cysteine desulfurase (EC 2.8.1.7), SufS subfamily): 4 of 4 genomes (XF1473, XCC2769, Smlt1153, XAC2938)
